TGF-beta adhesion signaling highlighted in KEGG pathway analysis in parallel with SPIA pathway analysis by using microarray result of SNU-2404 set
Establishment and Characterization of Paired Primary and Peritoneal Seeding Human Colorectal Cancer Cell Lines: Identification of Genes That Mediate Metastatic Potential. Soon-Chan Kim, et al. Transl Oncol. 2018 Oct;11(5):1232-1243. PMC6097464, Supplementary Figure 8

TGF-beta adhesion signaling highlighted in KEGG pathway analysis in parallel with SPIA pathway analysis by using microarray result of SNU-2404 set. Genes that were upregulated more than two-fold were highlighted in red in KEGG diagram and the list from SPIA pathway. Genes that were downregulated more than two-fold were highlighted in blue in KEGG diagram and the list from SPIA pathway. Genes that were up- or downregulated more than 1.5-fold were highlighted in purple in KEGG diagram.

Possible Homo sapiens genes, matched automatically to the figure's text: MAK, MPI, SOS2, ATF2, FAS, PTEN, FLNC, RPSA, SLK, DUT
